Target: YBX2
Organism: Homo sapiens
Identifier: Q9Y2T7
Protein name: Y-box-binding protein 2

Regulation collected from pathway and interaction resources:
AKT2 (RAC-beta serine/threonine-protein kinase) activates YBX2 [SIGNOR; PMID 37860762]
PRKAA1+PRKAA2+PRKAB1+PRKAB2+PRKAG1+PRKAG2+PRKAG3 complex activates YBX2 [SIGNOR; PMID 37860762]
Signalling regulators without a cited paper, each acts on YBX2: CHEK1 [PhosphoSite, iPTMnet]
MYC (Myc proto-oncogene protein) induces transcription of YBX2 [ExTRI, NTNU.Curated; PMID 16624424]
MYCN (N-myc proto-oncogene protein) induces transcription of YBX2 [ExTRI, NTNU.Curated; PMID 16624424]
Phosphorylation at Thr115 by PRKAG2 [SIGNOR; PMID 37860762]; PRKAG1 [SIGNOR; PMID 37860762]; PRKAG3 [SIGNOR; PMID 37860762]; PRKAA1 [SIGNOR; PMID 37860762]; PRKAB1 [SIGNOR; PMID 37860762]; PRKAB2 [SIGNOR; PMID 37860762]; PRKAA2 [SIGNOR; PMID 37860762]; CHEK1 [PhosphoSite]
Phosphorylation at Ser137 by AKT2 [SIGNOR; PMID 37860762]

Intercellular roles and location: intracellular